MNXR132499: kynurenine--oxoglutarate transaminase

Reaction: Unknown (MNXM1104963) + 4-(2-aminophenyl)-2,4-dioxobutanoate (MNXM466) = Hydroxyphenylpyruvic acid (MNXM167969) + L-kynurenine (MNXM733142)
Not balanced or not checked.
Compounds:
- Unknown (MNXM1104963; sabiorkM:7)
- 4-(2-aminophenyl)-2,4-dioxobutanoate (MNXM466; chebi:58147), C10H8NO4, charge -1, SMILES NC1=C(C(=O)CC(=O)C(=O)[O-])C=CC=C1
- Hydroxyphenylpyruvic acid (MNXM167969; chebi:167876), C9H8O4, charge 0, SMILES O=C(O)C(=O)C(O)C1=CC=CC=C1
- L-kynurenine (MNXM733142; chebi:57959), C10H12N2O3, charge 0, SMILES NC1=CC=CC=C1C(=O)C[C@H]([NH3+])C(=O)[O-]
EC numbers: 2.6.1.7 (kynurenine--oxoglutarate transaminase)

The same reaction in each source database:
- SABIO-RK 13961: L-Kynurenine + Hydroxyphenylpyruvate = Unknown + 4-(2-Aminophenyl)-2,4-dioxobutanoate
